Relations of Homo sapiens CLCN1 in HumanCyc, through Pathway Commons
Pathway Commons derived these pairs by rule from the database's reactions. Any PMIDs belong to those reactions, and may not test the pair.

CLCN1 catalyses a step that follows the step catalysed by SLC4A10; SLC4A8 [PMID 11133997].
CLCN1 catalyses a step that precedes the step catalysed by CLCN6; SLC4A10; SLC4A8 [PMID 11133997].
CLCN1 controls transport of the chemical chloride [PMID 1315307, 1321750, 1379744, 1664410, 1849271, 2155780 and 47 more].